EC 2.1.1.253: [methyl-Co(III) tetramethylammonium-specific corrinoid protein]:coenzyme M methyltransferase (BRENDA)
Reaction: a [methyl-Co(III) tetramethylammonium-specific corrinoid protein] + coenzyme M = methyl-CoM + a [Co(I) tetramethylammonium-specific corrinoid protein]
Class: Transferases > Transferring one-carbon groups > Methyltransferases
Synonyms: MtqA, tetramethylammonium:coenzyme M methyltransferase
MetaCyc pathways: methanogenesis from tetramethylammonium

Protein:
- gene mtqA; Methanosarcina barkeri, Methanosarcina barkeri NaT1 [Asakawa 1998]

Substrates and products:
- the enzyme exhibits MT2 activity, the MT2 activity is measured by following the coenzyme-M-dependent demethylation of methylcobalamin. Tetramethylammonium:coenzyme M methyltransferase activity detected by coenzyme M methylation; Methanosarcina barkeri, Methanosarcina barkeri NaT1 [Asakawa 1998]

Cofactors:
- ATP (dependent on); Methanosarcina barkeri [Asakawa 1998]

Metals and ions:
- Mg2+; Methanosarcina barkeri [Asakawa 1998]

Activators (+):
- Ti(III) citrate (dependent on); Methanosarcina barkeri [Asakawa 1998]

Function:
- cell extracts of strain NaT1 catalyze the formation of methyl-coenzyme M from coenzyme M and tetramethylammonium, EC 2.1.1.253, or trimethylamine, EC 2.1.1.250, but not from coenzyme M and dimethylamine, EC 2.1.1.249, monomethylamine, EC 2.1.1.248, or methanol, EC 2.1.1.246; Methanosarcina barkeri [Asakawa 1998]

Source tissue:
- cell extracts of strain NaT1 grown on trimethylamine rather than on tetramethylammonium are devoid of tetramethylammonium:coenzyme M methyltransferase activity; Methanosarcina barkeri [Asakawa 1998]
- culture condition:tetramethylammonium-grown cell; Methanosarcina barkeri [Asakawa 1998]

Subunits:
- x * 40000, SDS-PAGE; Methanosarcina barkeri [Asakawa 1998]

Molecular weight:
- 40000 Da (x * 40000, SDS-PAGE); Methanosarcina barkeri [Asakawa 1998]

pH optimum:
- 7 (assay at); Methanosarcina barkeri [Asakawa 1998]

Temperature optimum:
- 37 °C (assay at); Methanosarcina barkeri [Asakawa 1998]

Purification:
- native enzyme by ultracentrifugation, a first step of anion exchange chromatography, hydroxyapatite chromatography, a second step of anion exchange chromatography, adsorption and again a third step of anion exchange chromatography; Methanosarcina barkeri [Asakawa 1998]

Names used:
- MtqA; Methanosarcina barkeri [Asakawa 1998]
- tetramethylammonium:coenzyme M methyltransferase; Methanosarcina barkeri [Asakawa 1998]

References:
[Asakawa 1998] Asakawa, S.; Sauer, K.; Liesack, W.; Thauer, R. Tetramethylammonium:coenzyme M methyltransferase system from Methanococcoides sp. (1998), Arch. Microbiol., 170, 220-226.